XMP biosynthesis via salvage pathway in Rhodopseudomonas palustris (strain ATCC BAA-98 / CGA009)

Class: Purine metabolism

Sub-pathway: XMP from xanthine
Step 1 of 1: Xanthine-guanine phosphoribosyltransferase, gene gpt (RPA2179), UniProt Q6N7S7, EC 2.4.2.-, 2.4.2.22
  guanine + 5-phospho-alpha-D-ribose 1-diphosphate => GMP + diphosphate [RHEA:25424]
  xanthine + 5-phospho-alpha-D-ribose 1-diphosphate => XMP + diphosphate [RHEA:10800]
  hypoxanthine + 5-phospho-alpha-D-ribose 1-diphosphate => IMP + diphosphate [RHEA:17973]
  Cofactors: Mg(2+)
  Location: Cell inner membrane; Peripheral membrane protein
  Evidence for the pathway: by sequence model
